Type: protein
Organism: Homo sapiens

Curated causal relations that act on it:
1. 4.1 complex (complex: SLC4A1, GYPC, SLC2A1, EPB41, STOM, ADD1, ADD2) up-regulates the activity of [this protein] by binding.
  Evidence (PMID 22465511; Homo sapiens, erythrocyte): The junctional complex is focused around a hub or 'junction' arising from lateral connections between protein 4.1, actin and beta spectrin (the first of which stabilises the actin spectrin association via direct binding to both proteins [8]).
2. Ankyrin complex (complex: GYPA, SLC4A1, GYPB, SLC2A1, ANK1, EPB42, RHCE, RHAG, CD47, ICAM4) up-regulates the activity of [this protein] by binding.
  Evidence (PMID 22465511; Homo sapiens, erythrocyte): The junctional complex is focused around a hub or 'junction' arising from lateral connections between protein 4.1, actin and beta spectrin (the first of which stabilises the actin spectrin association via direct binding to both proteins [8]).

Regulated entity: SPTB
Identifier: P11277
Protein name: Spectrin beta chain, erythrocytic